Pathway: pentose phosphate pathway
Organism: Phocaeicola vulgatus (strain ATCC 8482 / DSM 1447 / JCM 5826 / CCUG 4940 / NBRC 14291 / NCTC 11154) (Bacteroides vulgatus)

Class: Carbohydrate degradation

Sub-pathway: D-glyceraldehyde 3-phosphate and beta-D-fructose 6-phosphate from D-ribose 5-phosphate and D-xylulose 5-phosphate (non-oxidative stage)
Step 2 of 3: Transaldolase, gene tal (BVU_3333), UniProt A6L5J5, EC 2.2.1.2
  D-sedoheptulose 7-phosphate + D-glyceraldehyde 3-phosphate = D-erythrose 4-phosphate + beta-D-fructose 6-phosphate [RHEA:17053]
  Location: Cytoplasm
  Evidence for the pathway: by sequence model
